# dihydropteroate synthase type 2
KEGG ortholog K18824
Symbol: sul2
EC: 2.5.1.15

## Reactions catalysed
  6-(Hydroxymethyl)-7,8-dihydropterin + 4-Aminobenzoate <=> Dihydropteroate + H2O (R03066)
  6-Hydroxymethyl-7,8-dihydropterin diphosphate + 4-Aminobenzoate <=> Diphosphate + Dihydropteroate (R03067)

## Pathways
  Folate biosynthesis (map00790)
  Metabolic pathways (map01100)

## Functional classification
  KEGG Orthology (KO) > Brite Hierarchies > Protein families: signaling and cellular processes > Antimicrobial resistance genes
  Enzymes > 2. Transferases > 2.5  Transferring alkyl or aryl groups, other than methyl groups > 2.5.1  Transferring alkyl or aryl groups, other than methyl groups (only sub-subclass identified to date) > 2.5.1.15  dihydropteroate synthase
  Antimicrobial resistance genes > Gene variants > Sulfonamide resistance genes > Dihydropteroate synthase

## Cross-references
  COG: COG0294
  GO: 0004156

## References
  Suzuki S et al. Who possesses drug resistance genes in the aquatic environment?: sulfamethoxazole (SMX) resistance genes among the bacterial community in water environment of Metro-Manila, Philippines. Front Microbiol 4:102 (2013) doi:10.3389/fmicb.2013.00102
  Wang N et al. Sulfonamide-resistant bacteria and their resistance genes in soils fertilized with manures from jiangsu province, southeastern china. PLoS One 9:e112626 (2014) doi:10.1371/journal.pone.0112626
